Caption: Urtica cannabina polysaccharide enhances systemic antioxidant status by modulating the gut–liver through alternations in gut microbiota and regulation of bile acid secretion signaling pathway
Paper: Nettle (Urtica cannabina L.) polysaccharides as a novel dietary supplement: enhancing systemic antioxidant status via modulation of the gut–liver axis. Jize Zhang, et al. Front Pharmacol. 2025 Nov 19;16(NA). PMC12672437, F9
Pathway figure: Nettle (Urtica cannabina L.) polysaccharides as a novel dietary supplement: enhancing systemic antioxidant status via modulation of the gut–liver axis
